PMID-27693694-KRC Tprn
GO-CAM causal activity model. Organism: Mus musculus.
J:240563
allele for Tprm: MGI:MGI:5897817
demo model for effect of location of extensions based on this is "PMID-27693694-KRC location of extensions"

Activities:
1. activity of Tprn [mutant phenotype: PMID 27693694]
   part of: stereocilium maintenance (part of sensory perception of sound; occurs in auditory hair cell; occurs in cochlea) [PMID 27693694]

Gene products: Tprn